Enzyme: 2'-dehydrokanamycin reductase
EC 1.1.1.355
Class: Oxidoreductases > Acting on the CH-OH group of donors > With NAD+ or NADP+ as acceptor
Systematic name: kanamycin A:NADP+ oxidoreductase
Also called: kanK (gene name, ambiguous)

Reaction:
  kanamycin A + NADP+ = 2'-dehydrokanamycin A + NADPH + H+

Reactions in KEGG:
  Kanamycin A + NADP+ <=> 2'-Dehydrokanamycin A + NADPH + H+ (R10417)

Substrates:
  kanamycin A; NADP+

Products:
  2'-dehydrokanamycin A; NADPH; H+

Pathways:
  Neomycin, kanamycin and gentamicin biosynthesis (map00524)
  Biosynthesis of secondary metabolites (map01110)

Comment:
  Found in the bacterium Streptomyces kanamyceticus where it is involved in the conversion of kanamycin B to kanamycin A.

Orthologs:
  2'-dehydrokanamycin reductase (kanK, kacC, K20152)

History:
  EC 1.1.1.355 created 2013

References:
  Sucipto H et al. The last step of kanamycin biosynthesis: unique deamination reaction catalyzed by the alpha-ketoglutarate-dependent nonheme iron dioxygenase KanJ and the NADPH-dependent reductase KanK. Angew Chem Int Ed Engl 51:3428-31 (2012) PMID:22374809
